Stxbp3 (MGI:MGI:107362)
GO-CAM causal activity model. Organism: Mus musculus.

Annotated activities:
- Stxbp3 acts causally upstream of or within exocytosis [mutant phenotype: PMID 19188424]
- Stxbp3 acts causally upstream of or within response to insulin [mutant phenotype: PMID 12297296]
- Stxbp3 acts causally upstream of or within insulin secretion [mutant phenotype: PMID 19188424]
- Stxbp3 acts causally upstream of or within cellular response to type II interferon [direct assay: PMID 19144319]
- Stxbp3 acts causally upstream of or within negative regulation of D-glucose import across plasma membrane [direct assay: PMID 12297296]
- Stxbp3 acts causally upstream of or within intracellular glucose homeostasis [mutant phenotype: PMID 12297296]
- Stxbp3 acts causally upstream of or within protein to membrane docking [mutant phenotype: PMID 19188424]
- Stxbp3 acts causally upstream of or within brain development [mutant phenotype: PMID 15690082]
- Stxbp3 has protein binding; input Stx4a; occurs in pancreatic acinar cell; occurs in pancreatic acinus; occurs in plasma membrane [physical interaction: PMID 18535671]
- Stxbp3 has protein binding; input Stx4a [physical interaction: PMID 19188424]
- Stxbp3 has syntaxin binding [direct assay: PMID 12297296]
Other statements:
- Stxbp3 (located in apical plasma membrane) [direct assay: PMID 18505797]
- Stxbp3 (located in cytosol) [direct assay: PMID 12297296]
- Stxbp3 (located in phagocytic vesicle) [direct assay: PMID 19144319]
- Stxbp3 (located in plasma membrane (part of pancreatic acinus; part of pancreatic acinar cell)) [direct assay: PMID 18535671]
- Stxbp3 (located in plasma membrane) [direct assay: PMID 12297296]